Text mining of the figure suggests these Homo sapiens genes: TMEM176A, UMOD, TMED9, TMEM176B, ANXA7, LRPAP1, NES, SRSF5, PSMA4, SRSF3, CDH16, BGN, FTH1, LRP2, ANXA3, BZW1, TPP1, ERAP1, COL4A2, RAN, TGM2, GNAI2, DHX15, LAMP2, MME, LGMN, YWHAH, SRSF7, BUB3, RPS6, M6PR, MGAM, RPS27, CTSD, ANPEP, ANXA6, LAMP1, GC, HSPB1, VIM, DPYSL2, S100A10, SLC12A3, DNAJA3, TPM4, ITGAV, ABHD12, TUBA4A, ACTC1, MSN, FAAH, NUDT12, TOP1, PLG, SEC24B, ACTG1, SERPINC1, NPLOC4, UGGT1, MYL12A, SEC61A1, TOP2B, MYH9, EDEM1, DAD1, PRODH, TWF1, HPX, MYO7B, MYL9, ATP6V1A, ACTN1, SPCS3, ATP12A, MYL6, FGA, ACTN4, OGDH, ACSM1, FGB, PZP, SERPINF2, ATP6V1B2, TGFBI, NDUFA1, ALDH6A1, APOOL, ATP1B1, ACADM, NDUFB7, NDUFS1, NDUFV2, ACAT1, NDUFS7, NDUFA2, COXFA4, NDUFB10, SGPL1, NDUFS3, NDUFA10, NDUFA5, ACAA2, NDUFA11, NDUFC2, NDUFB8, CHCHD3, COX7A1, ACSL1, ACAD10, NDUFA8, NDUFA9, TMEM65, PGD, COG7, SLC25A11, COL6A2, COL6A1, FGG, COQ9

Caption: Functional analysis of significantly changed proteins (SCPs). a PPI network analysis of all the 253 SCPs. b PPI network analysis of SCPs involved in both tight junction pathway and focal adhesion pathway. Actn4 is pointed out by a dashed circle. The gene shape size represents the p value of comparison between model group and drug group by two-tailed Student’s t test in the negative logarithmic scale, ranging from the lowest significance (small) to the strongest (big). The color of each gene represents the ratio of D/V, ranging from the minimum value (green) to the maximum value (red). Disconnected genes are hidden
Paper: Reversible SAHH inhibitor protects against glomerulonephritis in lupus-prone mice by downregulating renal α-actinin-4 expression and stabilizing integrin-cytoskeleton linkage. Shijun He, et al. Arthritis Res Ther. 2019;21:40. PMC6352376, F4
Pathway figure: Functional analysis of significantly changed proteins (SCPs)
